# RAF1

Organism: Mus musculus
Source: iPTMnet
Note: the organism is that of the substrates

Substrates (phosphorylation sites) (2):
- Tnnt2 (troponin T2, cardiac): T216 (UniProt); PMID 12832403
- Bad (BCL2-associated agonist of cell death): S112 (UniProt); PMID 10611223
